Equation: (2R,3S,4S)-3,4-leucopelargonidin + NADP(+) = (2R,3R)-dihydrokaempferol + NADPH + H(+)
Left side:
- (2R,3S,4S)-3,4-leucopelargonidin [cis-3,4-leucopelargonidin]: CHEBI:17343; formula C15H14O6, charge 0; SMILES Oc1ccc([C@H]2Oc3cc(O)cc(O)c3[C@H](O)[C@@H]2O)cc1
- NADP(+) [NADP(3−)]: CHEBI:58349; formula C21H25N7O17P3, charge -3; SMILES NC(=O)c1ccc[n+]([C@@H]2O[C@H](COP(=O)([O-])OP(=O)([O-])OC[C@H]3O[C@@H](n4cnc5c(N)ncnc54)[C@H](OP(=O)([O-])[O-])[C@@H]3O)[C@@H](O)[C@H]2O)c1
Right side:
- (2R,3R)-dihydrokaempferol [(+)-dihydrokaempferol]: CHEBI:15401; formula C15H12O6, charge 0; SMILES O=C1c2c(O)cc(O)cc2O[C@H](c2ccc(O)cc2)[C@H]1O
- NADPH [NADPH(4−)]: CHEBI:57783; formula C21H26N7O17P3, charge -4; SMILES NC(=O)C1=CN([C@@H]2O[C@H](COP(=O)([O-])OP(=O)([O-])OC[C@H]3O[C@@H](n4cnc5c(N)ncnc54)[C@H](OP(=O)([O-])[O-])[C@@H]3O)[C@@H](O)[C@H]2O)C=CC1
- H(+) [hydron]: CHEBI:15378; formula H, charge 1; SMILES [H+]
Reaction SMILES (left to right): OC1=CC=C([C@H]2OC3=CC(O)=CC(O)=C3[C@H](O)[C@@H]2O)C=C1.NC(=O)C1=CC=C[N+]([C@@H]2O[C@H](COP(=O)([O-])OP(=O)([O-])OC[C@H]3O[C@@H](N4C=NC5=C4N=CN=C5N)[C@H](OP(=O)([O-])[O-])[C@@H]3O)[C@@H](O)[C@H]2O)=C1>>O=C1C2=C(O)C=C(O)C=C2O[C@H](C2=CC=C(O)C=C2)[C@H]1O.NC(=O)C1=CN([C@@H]2O[C@H](COP(=O)([O-])OP(=O)([O-])OC[C@H]3O[C@@H](N4C=NC5=C4N=CN=C5N)[C@H](OP(=O)([O-])[O-])[C@@H]3O)[C@@H](O)[C@H]2O)C=CC1.[H+]
Status: approved, chemically balanced.
Specific form of: a (2R,3S,4S)-leucoanthocyanidin + NADP(+) = a (2R,3R)-dihydroflavonol + NADPH + H(+) (RHEA:54444)

Literature: PMID:23991027, PMID:12667486

Enzyme classification: EC 1.1.1.219, dihydroflavanol 4-reductase
Gene Ontology function: GO:0045552 dihydroflavanol 4-reductase activity
Cross-references: MetaCyc DIHYDROKAEMPFEROL-4-REDUCTASE-RXN; KEGG R03123
Rhea entry RHEA:23016.
